Iron-sulfur cluster biosynthesis in Enterobacter sp. (strain 638)

Class: Cofactor biosynthesis

Member: Cysteine desulfurase IscS, gene iscS (Ent638_3027), UniProt A4WDB1, EC 2.8.1.7
  (sulfur carrier)-H + L-cysteine = (sulfur carrier)-SH + L-alanine [RHEA:43892]
  Cofactors: pyridoxal 5'-phosphate
  Location: Cytoplasm
  Evidence for the pathway: by sequence model
Member: Cysteine desulfuration protein SufE, gene sufE (Ent638_1765), UniProt A4W9R4
  Location: Cytoplasm
  Function: Participates in cysteine desulfuration mediated by SufS. Cysteine desulfuration mobilizes sulfur from L-cysteine to yield L-alanine and constitutes an essential step in sulfur metabolism for biosynthesis of a variety of sulfur-containing biomolecules. Functions as a sulfur acceptor for SufS, by mediating the direct transfer of the sulfur atom from the S-sulfanylcysteine of SufS, an intermediate product of cysteine desulfuration process.
  Evidence for the pathway: by sequence model
Member: Cysteine desulfurase, gene sufS (Ent638_1764), UniProt A4W9R3, EC 2.8.1.7, 4.4.1.16
  (sulfur carrier)-H + L-cysteine = (sulfur carrier)-SH + L-alanine [RHEA:43892]
  L-selenocysteine + AH2 = hydrogenselenide + L-alanine + A + H(+) [RHEA:11632]
  Cofactors: pyridoxal 5'-phosphate
  Location: Cytoplasm
  Evidence for the pathway: by sequence model
